TNFRSF11A: pathway-derived functional interactions
Reactome functional interaction network. Organism: Homo sapiens.

TNFRSF11A acts on [activation] FOS, TRAF6.
TNFRSF11A acts on and is inhibited (-) by [activation, inhibition] IRF9.
TNFRSF11A is acted on by [catalysis] ADRM1, PSMA1, PSMA2, PSMA3, PSMA4, PSMA5, PSMA6, PSMA7, PSMB1, PSMB2, PSMB3, PSMB4, PSMB5, PSMB6, PSMB7, PSMC1, PSMC2, PSMC3, PSMC4, PSMC5, PSMC6, PSMD1, PSMD11, PSMD12, PSMD13, PSMD14, PSMD2, PSMD3, PSMD6, PSMD7, PSMD8, SEM1.
TNFRSF11A is functionally linked, without direction, to [same complex, same reaction, shared input] BIRC2, BIRC3, MAP3K14, TNFSF11, TRAF2, TRAF3.